Organism: Homo sapiens
Source: DIANA-TarBase

Experimentally supported targets (532):
ABI2 ABLIM1 ACAT1 ACTR1A ADAM10 ADCY6 ADD3 ADGRA3 ADGRL4 ADIPOR2 AGK AGO2 AHNAK AKAP11 AKAP12 AKAP8L AMOTL1 ANKFY1 ANKRD13C ANKRD50 ANPEP ANXA11 ANXA2 AP3M1 AP4B1
APAF1 APEX2 APH1A ARF3 ARHGAP23 ARHGAP29 ARPC1A ARPP19 ASF1B ASPHD2 ASXL1 ASXL2 ATF4 ATG3 ATIC ATN1 ATP11B ATP13A3 ATP6V0A1 B4GALT5 BAZ1B BCAT1 BLCAP BLMH BMP4
BMPR2 BNIP2 BNIP3L BTAF1 BTG1 BTN3A2 BZW2 C11orf68 C22orf39 CANX CAVIN1 CBL CBX5 CCND1 CCNG1 CCNI CD93 CD99 CDC20 CDC42BPA CDC42BPB CDIP1 CDK17 CDK9 CEP350
CFAP97 CHD4 CITED2 CIZ1 CKAP4 CLASP1 CLTA CMIP CNN2 CNOT12 CNOT8 COL18A1 COL4A1 COL4A2 COL6A1 CORO1C CPSF4 CRIPT CRKL CRLF3 CRTC3 CSE1L CTNNB1 CTNND1 CUL1
CUL3 CXCL12 CXCL8 DAB2 DCBLD1 DCHS1 DCP2 DCTD DDX17 DDX3X DDX6 DEDD DENND11 DHCR24 DHX9 DICER1 DNAJC16 DNMBP DOCK10 DOCK9 DPP7 DUSP5 DYNC1I2 DYNLL1 DYRK1B
EEF1A1 EGLN2 EIF2A EIF4G3 EIPR1 ELOVL5 ENSG00000182217 EPAS1 EPB41L3 EPS15 EZH2 F2R FAM120A FAM229B FAM78A FARP2 FASN FBXO10 FBXO7 FBXW8 FGD4 FHL2 FLII FLNC FLVCR1
FMNL3 FNDC3B FOSB FOXJ3 FTH1 FURIN FUT4 FXYD6 FZD4 GAS2L1 GASK1B GCLM GDI1 GLYCTK GNS GOLGA8A GOLM1 GPI GZF1 H3-3B H4C6 HACL1 HAPSTR1 HBS1L HCCS
HDAC7 HDDC2 HEBP1 HEG1 HIC1 HIF1A HIF1AN HLA-B HLA-C HLA-E HMGA2 HMGB1 HMGB2 HNRNPM HNRNPR HOOK3 HUWE1 ICMT IFIT2 IFT38 INSIG1 INSIG2 INTS14 IPO5 IRAK1
IREB2 IRF2BP2 ITFG1 ITGA6 ITGB1 ITPR2 KANSL1 KBTBD2 KCNK3 KCTD12 KDM5C KDR KEAP1 KHNYN KIF5B KIZ KLF10 KLHL11 KPNA1 KPNB1 LAMC1 LAMP1 LASP1 LATS1 LDAH
LHX4-AS1 LIMK2 LMBRD2 LPAR1 LPP LRIG1 LRRC47 LRRC8A LUZP1 LZTFL1 MACF1 MAML1 MAN1B1 MAP1B MAP3K1 MAP3K11 MAP4 MAPK1 MARCHF7 MARCKS MARCKSL1 MATR3 MBNL1 MCFD2 MCM3
MCM4 MCM7 MDM2 MECOM MEIS1 MEIS2 METAP2 MGAT2 MGP MID1IP1 MIEF1 MINDY2 MKLN1 MPDZ MRPL37 MRPS35 MSH6 MT-CO1 MT2A MTCL1 MTCL2 MTMR2 MTUS1 MXRA7 MYD88
MYL12A MYL12B MYO9A NACC1 NCBP1 NCKAP1 NCOA3 NDRG4 NDUFV1 NEK6 NF1 NFE2L1 NFIB NGRN NHERF1 NNT NOC4L NOL4L NONO NOP56 NRDC NRGN NT5E NUAK1 NUDT3
NUFIP2 NUP188 NXN OAZ2 P2RY10 PANK3 PARP14 PBRM1 PCBP1 PCBP2 PCDH1 PCDH10 PCF11 PCNX1 PDIA6 PDLIM5 PDP2 PDPK1 PDPR PECAM1 PFKP PHF19 PHF20 PHIP PKIA
PLXNA4 PNP PNRC1 PNRC2 POLR2A POU5F1B PPA1 PPARGC1B PPP1CB PPP1CC PPP4R3B PPP6R1 PRDX3 PRDX4 PRKCA PRKCSH PRPF8 PRR14L PRSS23 PSAP PSEN1 PSME1 PTDSS1 PTGS1 PTP4A2
PTPRJ PTX3 PYGB QSOX2 RAB14 RAB21 RAB32 RAB35 RAB3C RAB5B RAD21 RAI14 RALB RALGAPA2 RAPH1 RASSF2 RASSF3 RBM17 RCN1 RDX REL REXO4 RFX7 RIC8A RIC8B
RMND5A RNF138 RNF167 RNF4 RO60 RPIA RPL23A RPL31 RPL7L1 RRAGC RTCB RUFY2 RUVBL1 SACK1G SACS SCAF4 SDHAF2 SEC23A SEC24B SEC24C SEC61A1 SEPTIN11 SERINC1 SESN2 SETD2
SGK1 SIPA1L3 SLC25A5 SLC29A1 SLC35E1 SLC38A1 SLC38A2 SLC39A9 SLC43A2 SLC45A1 SLC9A6 SLFN11 SLTM SMAD1 SMAD5 SMARCC1 SMC1A SNAP23 SNRK SNRNP200 SNX14 SNX8 SORT1 SPATA13 SPATS2
SPECC1L SPOCK1 SPTBN1 SQOR SRPX SRRM2 SRSF1 ST3GAL5 STK24 STK38L STK4 STX12 STX6 SULF2 SUPT16H SYT4 TADA2A TANC1 TASOR2 TBC1D14 TCF20 TCP1 TENT4B TET2 TET3
TFIP11 TGFBR2 THBS1 THOC7 TICRR TIPARP TIPRL TMEM150C TMEM255B TMEM87B TMPO TNFAIP3 TNFSF4 TNPO1 TNRC6A TNRC6B TOMM22 TOP2A TOP2B TPRA1 TRAF5 TRAPPC3 TRIB1 TRIM25 TRIM28
TSC1 TSLIG3B TSNAX TTC3 TTC4 TUBB4B TULP3 TXNIP TXNRD1 UBAP2L UBB UBE2M UBE3A UBR4 UFD1 UGP2 UQCRH USP37 USP9X UTP25 VAT1 VKORC1L1 VLDLR VPS29 VRK3
WASF2 WDFY1 WIPF1 WSB2 XPNPEP1 XPO1 YEATS2 YLPM1 ZBTB25 ZBTB33 ZBTB34 ZBTB38 ZC3H8 ZCCHC2 ZDHHC16 ZMYM2 ZNF208 ZNF217 ZNF230 ZNF254 ZNF430 ZNF606 ZNF609 ZNF626 ZNF638
ZNF66 ZNF680 ZNF681 ZNF714 ZNF761 ZNF792 ZNF92

microRNA: hsa-miR-23b-3p
